Pathway figure: Therapeutic applications and potential mechanisms of acupuncture in migraine: A literature review and perspectives
Paper: Therapeutic applications and potential mechanisms of acupuncture in migraine: A literature review and perspectives. Ying Chen, et al. Front Neurosci. 2022;16:1022455. PMC9630645, F3
Possible Homo sapiens genes, matched automatically to the figure's text: TNC, TG, TRPV1, TNF, SPR

Caption: The mechanism of acupuncture protecting from neuroinflammation and neuronal sensitization of migraine. The yellow line through the brain represents the pain pathway. The factors are shown with up and down arrows, which represent up- or down-regulation from acupuncture. The pathways with minus on the line are inhibited by acupuncture. 5-HT, 5-hydroxytryptamine; 5-HTR, 5-hydroxytryptamine receptor; BDNF, brain-derived neurotrophic factor; TrkB, tropomyosin kinase B; CB1, cannabinoid 1; CB1R, cannabinoid 1 receptor; CGRP, calcitonin gene-related peptide; CALCRL, calcitonin receptor-like receptor; COX2, cyclooxygenase-2; CREB, cyclic adenosine monophosphate response element binding protein; ERK, extracellular signal-regulated kinase; Glu, glutamate; GluR, glutamate receptor; GPCRs, G protein-coupled receptors; IL-1β, interleukin-1β; IL-6, interleukin-6; MLCK, myosin light chain kinase; PACAP, pituitary adenylate cyclase-activating polypeptide; PACAPR, pituitary adenylate cyclase-activating polypeptide receptor; PAG, periaqueductal gray; PGE2, prostaglandin E2; PI3K, phosphoinositide 3-kinase; PKA, protein kinase; PPE, plasma protein extravasation; RMg, raphe magnus nucleus; RVM, rostroventromedial medulla; SP, substance P; SPR, substance P receptor; TCC, trigeminocervical complex; TG, trigeminal ganglion; TNC, trigeminal nucleus caudalis; TNFα, tumor necrosis factor α; TRPV1, transient receptor potential vanilloid 1; VIP, vasoactive intestinal peptide; VIPR, vasoactive intestinal peptide receptor; VPM, ventro-posterior medial thalamic nucleus.
